GE2270A
KEGG compound C12068

## Properties
- Formula: C56H55N15O10S6
- Exact mass: 1289.2581
- Mol weight: 1290.5204

## Cross-references
- PubChem: 14221
- ChEBI: 29584
- NIKKAJI: J2.025.221I
